adenosylcobinamide-GDP salvage from assorted adenosylcobamides

Organisms with evidence: Salmonella enterica subsp. enterica serovar Typhimurium, Halobacterium salinarum NRC-1, Pseudomonas denitrificans (nom. rej.)
Source: MetaCyc
The source copy stores no step order; order and directions below are inferred from shared metabolites.

Steps:
1. an adenosylcobamide + H2O => adenosyl-cobinamide phosphate + a cobamide lower ligand ribotide + H+ (EC 3.1.3.M12; RXN-22475)
   enzyme: adenosylcobamide nucleotide loop phosphohydrolase, gene not recorded
2. H+ + adenosyl-cobinamide phosphate + GTP => adenosylcobinamide-GDP + diphosphate (EC 2.7.7.62; COBINPGUANYLYLTRANS-RXN)
   enzyme: GTP:adenosylcobinamide-phosphate guanylyltransferase [Salmonella enterica], encoded by cobU (STM2018)
   enzyme: adenosylcobinamide-phosphate guanylyltransferase [Halobacterium sp. NRC-1], encoded by cobY (B0R5X6)
   enzyme: cobinamide phosphate guanylyltransferase [Pseudomonas denitrificans], encoded by cobP (P29931)

Genes (3): cobU, cobY, cobP

Identifier: PWY-8282
Synonyms: cobamide remodeling
Pathway class: Adenosylcobalamin Salvage from Cobinamide
Expected taxonomic range: Bacteria
